Pathway figure: Mesenchymal Stromal Cell-Derived Small Extracellular Vesicles Modulate Apoptosis, TNF Alpha and Interferon Gamma Response Gene mRNA Expression in T Lymphocytes
Paper: Mesenchymal Stromal Cell-Derived Small Extracellular Vesicles Modulate Apoptosis, TNF Alpha and Interferon Gamma Response Gene mRNA Expression in T Lymphocytes. Andrea Fracchia, et al. Int J Mol Sci. 2023 Sep;24(18):13689. PMC10530670, F5
Text mining of the figure suggests these Homo sapiens genes: TNF, BIK, FADD, DAXX, ATM, GZMB, CASP2, DIABLO, TRA, CAD, APP

Caption: KEGG pathway analysis. The apoptosis pathway is displayed with overlay of genes from the DE gene list. Green: experimental downregulated genes. Red: experimental upregulated genes in T cells cocultured with MSC-derived sEVs.
